Organism: Arabidopsis thaliana
Source: ATRM (Arabidopsis Transcriptional Regulatory Map)

Activated targets (2):
- WUS (AT2G17950), Homeodomain-like superfamily protein: PMID 15753038, 18804438, 17706632, 16428600
- WOX5 (AT3G11260), WUSCHEL related homeobox 5: PMID 18804438

Regulon: WOX9 regulon
Regulator gene: AT2G33880, homeobox-3
